SPHK1
Organism: Homo sapiens
Protein name: Sphingosine kinase 1

Ligands in cell-cell communication lists:
COPA (Coatomer subunit alpha): listed by NicheNet v1; predicted
FGF1 (Fibroblast growth factor 1): listed by NicheNet v1; predicted